(+)-sabinene synthase
Rhea reaction RHEA:32547

Enzyme classification: EC 4.2.3.110, (+)-sabinene synthase
Equation: (2E)-geranyl diphosphate = (1R,5R)-sabinene + diphosphate
Participants:
- (2E)-geranyl diphosphate [geranyl diphosphate(3−)]: CHEBI:58057; formula C10H17O7P2, charge -3; SMILES CC(C)=CCC/C(C)=C/COP(=O)([O-])OP(=O)([O-])[O-]
- (1R,5R)-sabinene [(+)-sabinene]: CHEBI:50029; formula C10H16, charge 0; SMILES C=C1CC[C@]2(C(C)C)C[C@H]12
- diphosphate [diphosphate(3−)]: CHEBI:33019; formula HO7P2, charge -3; SMILES O=P([O-])([O-])OP(=O)([O-])O
Reaction SMILES (left to right): CC(C)=CCC/C(C)=C/COP(=O)([O-])OP(=O)([O-])[O-]>>[H][C@]12C[C@@]1(C(C)C)CCC2=C.O=P([O-])([O-])OP(=O)([O-])O
Status: approved, chemically balanced.
Gene Ontology function: GO:0080015 sabinene synthase activity
Cross-references: MetaCyc RXN-12982; KEGG R09966
Specific form of: (2E)-geranyl diphosphate = sabinene + diphosphate (RHEA:68636)

Enzymes curated in Swiss-Prot (5 proteins, 4 organisms):
- Litsea cubeba (Aromatic litsea) (Laurus cubeba): TPS3, Alpha-thujene synthase TPS3, chloroplastic (G0Y7D3; physiological direction left-to-right; experimental)
- Origanum vulgare (Wild marjoram): TPS1, Beta-phellandrene synthase (E2E2P1; physiological direction left-to-right; experimental; PMID:20419468); TPS1, Beta-phellandrene synthase (E2E2P2; physiological direction left-to-right; experimental; PMID:20419468)
- Picea sitchensis (Sitka spruce) (Pinus sitchensis): TPS-sab, (+)-sabinene synthase, chloroplastic (F1CKJ1; experimental; PMID:21323772)
- Salvia officinalis (Sage): (+)-sabinene synthase, chloroplastic (O81193; experimental; PMID:9614092)

Literature: PMID:21323772, PMID:12941302, PMID:9614092
